SPPL2B: pathway-derived functional interactions
Reactome functional interaction network. Organism: Homo sapiens.

- SPPL2B acts on [catalysis] TNF.